Text mining of the figure suggests these Homo sapiens genes: AXL, GAS6, BAD, BCL2, APAF1, STAT3, BAX
Text mining of the figure suggests these Mus musculus genes: Axl, Gas6, Bad, Bcl2, Apaf1, Stat3, Bax

Caption: Role of vitamin K2-7 in Alzheimer’s disease. Vitamin K2-7 facilitates carboxylation of glutamate (Glu) residue present on growth arrest-specific protein 6 (Gas6) to γ-carboxyglutamate (Gla) leading to its activation, activated Gas6 binds to AXL receptor tyrosine kinase (AXL RTK) and initiates phosphoinositide 3-kinase/protein kinase B/BCL-2-associated death promoter protein (PI3K/AKT/BAD) signaling, BAD has an inhibitory effect on Caspase 3, this abrogates apoptosis and provides protection by K2-7 against β-amyloid (Aβ)-induced cytotoxicity. In cytosol, reactive oxygen species (ROS) activates Janus kinase-Signal transducer and activator of transcription protein (JAK-STAT) pathway resulting in transcription of BCL-2-associated X protein (BAX), BAX causes release of cytochrome c from mitochondria, cytochrome c leads to activation of Caspase 3 that results in apoptosis; vitamin K2-7 abrogates apoptosis by inhibiting Caspase 3.
Paper: Molecular Pathways and Roles for Vitamin K2-7 as a Health-Beneficial Nutraceutical: Challenges and Opportunities. Nikita Jadhav, et al. Front Pharmacol. 2022;13:896920. PMC9237441, F5
Pathway figure: Molecular Pathways and Roles for Vitamin K2-7 as a Health-Beneficial Nutraceutical: Challenges and Opportunities
